Organism: Staphylococcus aureus

Member: Phosphoenolpyruvate carboxykinase (ATP), gene pckA, UniProt P0C1S4, EC 4.1.1.49
  oxaloacetate + ATP = phosphoenolpyruvate + ADP + CO2 [RHEA:18617]
  Cofactors: Mn(2+)
  Location: Cytoplasm
  Function: Involved in the gluconeogenesis. Catalyzes the conversion of oxaloacetate (OAA) to phosphoenolpyruvate (PEP) through direct phosphoryl transfer between the nucleoside triphosphate and OAA.
  Evidence for the pathway: by sequence model
Member: Triosephosphate isomerase, gene tpiA, UniProt P68823, EC 5.3.1.1
  D-glyceraldehyde 3-phosphate = dihydroxyacetone phosphate [RHEA:18585]
  Location: Cytoplasm
  Function: Involved in the gluconeogenesis. Catalyzes stereospecifically the conversion of dihydroxyacetone phosphate (DHAP) to D-glyceraldehyde-3-phosphate (G3P).
  Evidence for the pathway: by sequence model

Pathway: gluconeogenesis (carbohydrate biosynthesis) in Staphylococcus aureus.
